flavangenol
Mus musculus, Comparative Toxicogenomics Database, MeSH C504746

Interactions in context:
- flavangenol inhibits the reaction [Dietary Fats results in decreased expression of ACOX1 mRNA] (PMID 22227333)
- flavangenol inhibits the reaction [Dietary Fats results in decreased expression of CPT1A mRNA] (PMID 22227333)
- flavangenol inhibits the reaction [Dietary Fats results in decreased expression of PPARA mRNA] (PMID 22227333)

Effects on cell and tissue processes:
- flavangenol inhibits the reaction [Dietary Fats results in increased adipose tissue development], in Liver (PMID 22227333)
- flavangenol inhibits the reaction [[Dietary Fats results in increased cholesterol metabolic process] which results in increased abundance of Cholesterol], in Liver (PMID 22227333)
- flavangenol inhibits the reaction [Dietary Fats results in increased lipid droplet formation], in Liver, Lipid Droplets (PMID 22227333)
- flavangenol inhibits the reaction [[Dietary Fats results in increased triglyceride metabolic process] which results in increased abundance of Triglycerides], in Liver (PMID 22227333)
